# cytochrome P450 RapN
KEGG ortholog K16380
Symbol: rapN

Pathways
- Type I polyketide structures (map01052)

Functional classification
- KEGG Orthology (KO) > Brite Hierarchies > Protein families: metabolism > Polyketide biosynthesis proteins
- Polyketide biosynthesis proteins > Polyketide tailoring proteins > Oxygenase

References
- Schwecke T et al. The biosynthetic gene cluster for the polyketide immunosuppressant rapamycin. Proc Natl Acad Sci U S A 92:7839-43 (1995) PMID:7644502
- Molnar I et al. Organisation of the biosynthetic gene cluster for rapamycin in Streptomyces hygroscopicus: analysis of genes flanking the polyketide synthase. Gene 169:1-7 (1996) PMID:8635730
- Chung L et al. Deletion of rapQONML from the rapamycin gene cluster of Streptomyces hygroscopicus gives production of the 16-O-desmethyl-27-desmethoxy analog. J Antibiot (Tokyo) 54:250-6 (2001) doi:10.7164/antibiotics.54.250
